Regulon: ScrR regulon
Species: Staphylococcus saprophyticus subsp. saprophyticus ATCC 15305
Database: RegPrecise 3
Biological process: Sucrose utilization
Effector: Sucrose-6-phosphate
Regulator family: LacI
Regulator locus tag: SSP0836
Regulog: ScrR - Staphylococcaceae
Regulator type: Transcription factor
Regulation mode: repressor
Size: 3 genes in 2 operons
Method: comparative genomics reconstruction; positions are relative to the first gene's start codon

Regulated operons:
Operon scrB-scrK
  Site: AAATGGAACCGGTACCAAAA at -58 (score 6.2)
  scrB (SSP0837): sucrose-6-phosphate hydrolase
  scrK (SSP0838): fructokinase
Operon scrA
  Sites: AGTTGGAACCGGTTACAATA at -68 (score 5.7); TTTTGGTACCGGTTCCATTT at -37 (score 6.2)
  scrA (SSP0512): PTS system sucrose-specific IIBC component
